Reaction: CMP-N-acetylneuraminate:N-acetyl-alpha-neuraminyl-(2->3)-beta-D-galactosyl-(1->3)-N-acetyl-beta-D-glucosaminide N-acetyl-beta-D-glucosamine-6-alpha-N-acetylneuraminyltransferase (configuration-inverting)
KEGG reaction R12636

Equation:
CMP-N-acetylneuraminate + N-Acetyl-alpha-neuraminyl-(2->3)-beta-D-galactosyl-(1->3)-N-acetyl-beta-D-glucosaminyl-R <=> CMP + N-Acetyl-alpha-neuraminyl-(2->3)-beta-D-galactosyl-(1->3)-[N-acetyl-alpha-neuraminyl-(2->6)]-N-acetyl-beta-D-glucosaminyl-R

Compounds:
CMP (C00055, C9H14N3O8P)
CMP-N-acetylneuraminate (C00128, C20H31N4O16P)
N-Acetyl-alpha-neuraminyl-(2->3)-beta-D-galactosyl-(1->3)-N-acetyl-beta-D-glucosaminyl-R (C22294, C25H41N2O19R)
N-Acetyl-alpha-neuraminyl-(2->3)-beta-D-galactosyl-(1->3)-[N-acetyl-alpha-neuraminyl-(2->6)]-N-acetyl-beta-D-glucosaminyl-R (C22295, C36H58N3O27R)

Enzymes:
2.4.99.23 lipopolysaccharide heptosyltransferase I (EC 2.4.3.10)
